Petunidin-3-(p-coumaroyl)-rutinoside-5-glucoside (cpd15011) in ModelSEED biochemistry

formula C43H48O23, charge 0, mass 931.0; SMILES COc1cc(-c2[o+]c3cc([O-])cc(O[C@@H]4O[C@H](CO)[C@@H](O)[C@H](O)[C@H]4O)c3cc2O[C@@H]2O[C@H](CO[C@@H]3O[C@@H](C)[C@H](OC(=O)C=Cc4ccc(O)cc4)[C@@H](O)[C@H]3O)[C@@H](O)[C@H](O)[C@H]2O)cc(O)c1O; InChIKey BXEZTCOKOLHMKY-PJUZUSDESA-N

KEGG C16295

Formed in:
- Delphinidin-3-(p-coumaroyl)-rutinoside-5-glucoside <=> Petunidin-3-(p-coumaroyl)-rutinoside-5-glucoside (rxn07695, EC 2.1.1.-)
Consumed in:
- Petunidin-3-(p-coumaroyl)-rutinoside-5-glucoside <=> Malvidin-3-(p-coumaroyl)-rutinoside-5-glucoside (rxn07696, EC 2.1.1.-)